A biochemical reaction

[Equation]
Sedoheptulose 7-phosphate <=> D-glycero-alpha-D-manno-Heptose 7-phosphate

[Compounds]
- Sedoheptulose 7-phosphate (C05382, C7H15O10P)
- D-glycero-alpha-D-manno-Heptose 7-phosphate (C19878, C7H15O10P)

[Substrate-product pairs]
- Sedoheptulose 7-phosphate / D-glycero-alpha-D-manno-Heptose 7-phosphate (RC00434)

[Pathways]
- Biosynthesis of various nucleotide sugars (map00541)
- Metabolic pathways (map01100)
- Biosynthesis of nucleotide sugars (map01250)

[Modules]
- GDP-DDmanHep biosynthesis, sedoheptulose-7P => GDP-DDmanHep (M01028)

The reaction described above: D-glycero-alpha-D-manno-heptose 7-phosphate aldose-ketose-isomerase
KEGG reaction R09769

[Enzymes]
- D-sedoheptulose-7-phosphate isomerase (EC 5.3.1.28)

[Orthologs]
- D-sedoheptulose 7-phosphate isomerase (gmhA, lpcA, K03271): E. coli gmhA
